Organism: Homo sapiens
Source: CollecTRI2 (part 7 of 7)
Regulator class: DNA-binding transcription factor
Content: signed links from curated resources and from text mining of abstracts (ExTRI2); counts in brackets are statements of an increase or a decrease

Repressed targets, continued:
- PCYT1A: ExTRI2 (0 up, 2 down); PMID 20661636
- PCYT2 (phosphate cytidylyltransferase 2, ethanolamine): ExTRI2 (1 up, 2 down); PMID 36379282, 18583706
- PDCD4: ExTRI2 (5 up, 6 down); PMID 24237305, 23597671, 34613548, 31974197, 31042008, 34249905, 27533779, 28736552 and 4 more
- PDE3B: ExTRI2 (0 up, 2 down); PMID 26038580
- PDK1: ExTRI2 (1 up, 1 down); PMID 31461649, 33648290, 19779850, 36963369
- PDK4: ExTRI2 (0 up, 6 down); PMID 21625432, 37695914
- PDPN: ExTRI2 (1 up, 2 down); PMID 31270434, 28122639, 21939555
- PDZK1 (PDZ domain containing 1): ExTRI2; PMID 30632646
- PEBP1: ExTRI2 (2 up, 10 down); PMID 20370618, 34945007, 19633685, 19843864, 22224671, 18477483, 24655025, 20933602 and 4 more
- PGR: ExTRI2 (3 up, 2 down); PMID 16339279, 27500900, 8626413
- PHEX (phosphate regulating endopeptidase X-linked): ExTRI2 (0 up, 4 down); PMID 20817730, 30440055
- PHLDA1: ExTRI2 (4 up, 1 down); PMID 24954507
- PHLPP2: ExTRI2; PMID 34394827
- PIAS1: ExTRI2 (1 up, 1 down); PMID 31784083, 28276104
- PINX1: ExTRI2 (0 up, 3 down); PMID 29017500, 31027734
- PKHD1: ExTRI2; PMID 21300060
- PLAT: ExTRI2 (2 up, 4 down); PMID 16879221, 18502475, 15207722, 15254653
- PLP1: ExTRI2; PMID 23880092
- PON2: ExTRI2 (2 up, 2 down); PMID 19401157, 36249275
- PPARA: ExTRI2 (3 up, 8 down); PMID 23141142, 20054868, 11792699, 12882972, 24451878, 16778793, 23168409, 34444996 and 2 more
- PPARD: ExTRI2 (1 up, 3 down); PMID 18037904, 21625432, 22683888, 29416623
- PPARG: ExTRI2 (8 up, 19 down); PMID 31953228, 16155293, 14646597, 38201894, 18422969, 22056382, 30530769, 23684777 and 18 more
- PPARGC1A (PPARG coactivator 1 alpha): ExTRI2 (5 up, 19 down); PMID 23563317, 19038972, 17003343, 37237941, 27616627, 21625432, 23342071, 26535995 and 12 more
- PPIG: ExTRI2; PMID 19505191
- PPM1A: ExTRI2; PMID 19723087
- PPP2CB: ExTRI2 (0 up, 4 down); PMID 26761431
- PPP3CC: ExTRI2; PMID 37660994
- PPP6C: ExTRI2; PMID 26138368
- PRDX1: ExTRI2 (2 up, 2 down); PMID 18070609, 24904997, 19941984, 25162226
- PRDX4: ExTRI2; PMID 30968152
- PRDX6: ExTRI2 (0 up, 6 down); PMID 27554973, 17382207, 26647763, 23364261, 21472329, 19553668
- PRKCE: ExTRI2; PMID 21196337, 23457043, 24603988
- PRKN: NTNU Curated; PMID 21858193
- PROCR (protein C receptor): ExTRI2 (1 up, 1 down); PMID 19620400, 28538400
- PRSS50 (serine protease 50): ExTRI2; PMID 25399078
- PRX: ExTRI2; PMID 21472329
- PSD4 (pleckstrin and Sec7 domain containing 4): ExTRI2 (0 up, 2 down); PMID 33932127
- PSEN1: ExTRI2 (1 up, 2 down); PMID 25667085, 29352484, 22654105
- PSEN2: ExTRI2; PMID 22654105, 27177724
- PSENEN: ExTRI2 (0 up, 3 down); PMID 29899688, 22654105
- PSMB11: ExTRI2; PMID 21469133
- PTEN: ExTRI2 (24 up, 32 down); PMID 31896494, 30977354, 14729949, 28823542, 19047050, 17334236, 22509484, 20060890 and 33 more
- PTGER4: ExTRI2 (1 up, 1 down); PMID 31247335, 23300802
- PTGIS: ExTRI2; PMID 36327673
- PTPN6: ExTRI2 (1 up, 2 down); PMID 32343611, 18948549, 17540846, 18292540
- PVALB: ExTRI2; PMID 21378588
- PXN: ExTRI2 (1 up, 1 down); PMID 25873394, 26940200
- QKI: ExTRI2 (0 up, 2 down); PMID 29240254
- RAF1: ExTRI2; PMID 19723087, 25607597
- RASSF1: ExTRI2 (0 up, 2 down); PMID 17099724, 25628919
- RASSF6: ExTRI2; PMID 23363221
- RBM24: ExTRI2; PMID 34558639
- RBP4: ExTRI2; PMID 23460908
- RECK: ExTRI2 (0 up, 3 down); PMID 31862399, 26026961, 37830075
- RETN: ExTRI2 (1 up, 1 down); PMID 15578112, 21979391, 19275676
- RGS10: ExTRI2 (0 up, 3 down); PMID 34339853
- RHO: ExTRI2 (1 up, 1 down); PMID 31935734, 25048039
- RHPN1 (rhophilin Rho GTPase binding protein 1): ExTRI2; PMID 23625948
- RND3: ExTRI2 (0 up, 3 down); PMID 30009823
- RNF11: ExTRI2; PMID 22684508
- RNF146: ExTRI2; PMID 28287403
- RNF187: ExTRI2 (1 up, 1 down); PMID 27259582
- RNGTT: ExTRI2; PMID 21237253
- RUNX2: ExTRI2 (0 up, 2 down); PMID 24115294
- RXRA: ExTRI2 (2 up, 1 down); PMID 26898458, 18334180
- S1PR2: ExTRI2; PMID 29458005
- SATB2 (SATB homeobox 2): ExTRI2 (0 up, 3 down); PMID 29435145
- SCN5A: ExTRI2; PMID 33911193
- SCNN1G: ExTRI2 (0 up, 2 down); PMID 27522653
- SCX: ExTRI2; PMID 30825206
- SERPINA3: ExTRI2 (1 up, 1 down); PMID 8863511, 11466367
- SERPINB5: ExTRI2 (2 up, 6 down); PMID 21856005, 22780967
- SFTPD: ExTRI2; PMID 32057894, 25919455
- SH2D1A: ExTRI2 (1 up, 2 down); PMID 18832568, 17627615, 16002423
- SHBG: ExTRI2; PMID 22301786
- SIGIRR (single Ig and TIR domain containing): ExTRI2 (1 up, 1 down); PMID 33945104, 31812341
- SIM2: ExTRI2 (0 up, 2 down); PMID 31783895
- SIRT1: ExTRI2 (8 up, 22 down); PMID 23870485, 25311745, 22683888, 32852406, 31023999, 33785094, 29328070, 29084443 and 20 more
- SLC12A5: ExTRI2; PMID 27818163
- SLC18A3: ExTRI2; PMID 34354132
- SLC22A2: ExTRI2 (0 up, 2 down); PMID 35059420
- SLC23A1: ExTRI2 (0 up, 3 down); PMID 30285481, 29631379
- SLC25A4: ExTRI2 (0 up, 3 down); PMID 28317877, 12738797, 17761891
- SLC25A5: ExTRI2 (0 up, 3 down); PMID 35530146
- SLC26A3: ExTRI2 (0 up, 4 down); PMID 37573425, 28823863
- SLC28A1: ExTRI2; PMID 22580602
- SLC29A2: ExTRI2; PMID 23590299
- SLC2A4: ExTRI2 (3 up, 11 down); PMID 16024167, 23462193, 25123536, 33850540, 31618665, 25834641, 26453063, 22735681 and 2 more
- SLC6A2: ExTRI2; PMID 22407736
- SLC9A2 (solute carrier family 9 member A2): ExTRI2 (0 up, 3 down); PMID 20722069
- SLCO1A2: ExTRI2 (0 up, 3 down); PMID 29549185
- SMAD1: ExTRI2; PMID 20006586
- SMG1: ExTRI2; PMID 21627972
- SMN1: ExTRI2 (1 up, 1 down); PMID 28808928, 36619669
- SMOC2: ExTRI2 (1 up, 1 down); PMID 25915847, 33835671
- SMURF2: ExTRI2 (1 up, 2 down); PMID 27105133, 23690607, 22330342, 32391436
- SNAI2: ExTRI2; PMID 23625948
- SOCS1: ExTRI2 (7 up, 7 down); PMID 21593151, 36832783, 30075008, 34986898, 29079998, 21806946, 32614806, 31208297 and 5 more
- SOX18: ExTRI2 (0 up, 10 down); PMID 29115856, 24269235, 35991176
- SP1: NTNU Curated; PMID 18769160
- SP7: ExTRI2 (1 up, 1 down); PMID 34764323, 19414075, 30536618, 16410254
- SPIC: ExTRI2 (1 up, 1 down); PMID 32610126
- SPRY2: ExTRI2 (1 up, 1 down); PMID 26026961, 32160544
- SPTA1: ExTRI2; PMID 16732314
- SPTLC1: ExTRI2; PMID 33612070
- SREBF1: ExTRI2 (1 up, 1 down); PMID 20156456, 28123944
- SREBF2: ExTRI2 (1 up, 1 down); PMID 24360166, 35959888
- SRI (sorcin): ExTRI2; PMID 33930463
- SRXN1: ExTRI2 (1 up, 1 down); PMID 19747488, 20826812, 26026609
- ST6GAL2 (ST6 beta-galactoside alpha-2,6-sialyltransferase 2): ExTRI2; PMID 19768537
- STEAP2: ExTRI2; PMID 25371717
- STK40: ExTRI2; PMID 23233723
- SYNPO: ExTRI2; PMID 31811410
- SYVN1: ExTRI2; PMID 26536657
- TAC1: ExTRI2 (4 up, 7 down); PMID 17709376, 18316470, 17409218, 29694505, 18505813, 22906243, 20007404, 17308106
- TAS2R14 (taste 2 receptor member 14): ExTRI2; PMID 17641275
- TAX1BP1: ExTRI2; PMID 37393841
- TBX21: ExTRI2 (3 up, 1 down); PMID 17407192, 27324129
- TCF7L2: ExTRI2; PMID 30245464
- TET1: ExTRI2 (1 up, 1 down); PMID 29938218, 37016382
- TFAP2A: ExTRI2 (0 up, 2 down); PMID 24569592, 23686584
- TFF1: ExTRI2 (1 up, 1 down); PMID 17565651, 34058470
- TFF3: ExTRI2 (1 up, 3 down); PMID 34279728, 12912861, 12297725, 26782605, 15177881
- TFPI: ExTRI2 (0 up, 3 down); PMID 19169266, 25303460, 19631649
- TGFBI: ExTRI2 (1 up, 1 down); PMID 20863486, 35267594
- TGFBR1: ExTRI2; PMID 29669252
- TGFBR2: ExTRI2 (2 up, 6 down); PMID 28275800, 28922909, 18053089, 17763417, 34889901
- TGFBR3: ExTRI2; PMID 23322721
- THBD: ExTRI2 (2 up, 12 down); PMID 19333555, 28538400, 24886404, 17211835, 25039491, 27082844, 19609862, 36090889 and 2 more
- TICAM1: ExTRI2 (0 up, 2 down); PMID 29375693, 14960149, 19723087
- TIFAB: ExTRI2 (0 up, 2 down); PMID 34877491
- TIMP3: ExTRI2 (0 up, 2 down); PMID 29467412
- TIMP4: ExTRI2; PMID 33995548
- TJP2: ExTRI2; PMID 37761113
- TMBIM6: ExTRI2; PMID 36250966
- TNFRSF10D (TNF receptor superfamily member 10d): ExTRI2; PMID 17257681
- TNFRSF25: ExTRI2 (1 up, 3 down); PMID 25417048, 35063404, 25730901, 26474284
- TNIP2: ExTRI2 (0 up, 4 down); PMID 15297189, 26928365, 35433535
- TOLLIP: ExTRI2 (1 up, 1 down); PMID 35164650, 25620076
- TOP2A: ExTRI2 (0 up, 2 down); PMID 31186688, 36799490
- TP63: ExTRI2 (0 up, 3 down); PMID 24127607, 22020940
- TP73 (tumor protein p73): ExTRI2 (3 up, 3 down); PMID 12648451, 19763917, 18556456, 16953234, 20195489
- TRAF3: ExTRI2, NTNU Curated (0 up, 2 down); PMID 24316970
- TREM2: ExTRI2 (0 up, 2 down); PMID 32626964, 28303091, 28680398
- TRIB1: ExTRI2 (1 up, 3 down); PMID 20018842, 16614379, 35792272
- TRIB3 (tribbles pseudokinase 3): ExTRI2 (1 up, 2 down); PMID 12736262, 23637839, 36078052
- TRIM29: ExTRI2; PMID 27535224
- TRIM44: ExTRI2; PMID 34411455
- TSC22D3: ExTRI2 (0 up, 2 down); PMID 33045197, 20106524
- TUG1: ExTRI2 (1 up, 1 down); PMID 31912578, 31930775
- TXNIP: ExTRI2 (1 up, 1 down); PMID 33612104, 30336978
- TYRO3: ExTRI2; PMID 30429374
- UBE2C: ExTRI2 (1 up, 1 down); PMID 29268240
- VDAC3: ExTRI2; PMID 29378599
- VDR: ExTRI2 (1 up, 1 down); PMID 26322890, 20206692
- VHL: ExTRI2; PMID 21168458
- VPREB1: ExTRI2; PMID 11279141
- VPS26A: ExTRI2; PMID 35297035
- WFDC2: ExTRI2; PMID 34054511
- WNT4: ExTRI2; PMID 19732466, 37980502
- WT1: ExTRI2 (5 up, 3 down); PMID 9572484, 35306537, 11243407, 23142971, 23437124
- WTAP: ExTRI2; PMID 34329695
- WWOX: ExTRI2 (0 up, 2 down); PMID 25488911, 21115974
- YAP1 (Yes1 associated transcriptional regulator): ExTRI2 (3 up, 2 down); PMID 33058278, 35210364, 28903400, 28923839
- ZBTB16: ExTRI2; PMID 22684508
- ZBTB7A: ExTRI2; PMID 31271899, 29813070

Targets with no sign in the literature, given a positive sign by the database's default rules (373):
- ROBO1: ExTRI2; PMID 22772332, 26019213, 25947198
- CYP4F2: ExTRI2; PMID 18235092
- JAK2: ExTRI2; PMID 22836752
- NF2: ExTRI2; PMID 26840621
- HES5 (hes family bHLH transcription factor 5): ExTRI2; PMID 18354251
- KEAP1 (kelch like ECH associated protein 1): ExTRI2; PMID 32768707
- MIR216A: ExTRI2; PMID 33786633
- MKI67: ExTRI2; PMID 36219746, 37044030
- MFN2: ExTRI2; PMID 29880838, 24610934
- HLA-DQA1: ExTRI2; PMID 8428769
- HPGDS: ExTRI2; PMID 16704919
- PNOC: ExTRI2; PMID 30665329
- IQGAP2: ExTRI2; PMID 27401546
- E2F7: ExTRI2; PMID 20003503
- CHEK1: ExTRI2; PMID 23764397
- SLC24A1: ExTRI2; PMID 28813704
- OLIG2: ExTRI2; PMID 23451236
- CDKN3: ExTRI2; PMID 19728335
- USF1: ExTRI2; PMID 19686049
- SLC9B2: ExTRI2; PMID 29658079
- CD79B: ExTRI2; PMID 29891112
- MIR130B (microRNA 130b): ExTRI2; PMID 27391066
- IL26 (interleukin 26): ExTRI2; PMID 29780024
- TFDP1: ExTRI2; PMID 34658787, 37278925, 33093650
- GNRH2: ExTRI2; PMID 17451432
- CHD1L: ExTRI2; PMID 34588420
- SEMA6A: ExTRI2; PMID 36358633
- PSMD10: ExTRI2; PMID 32960116
- CALM1: ExTRI2; PMID 32114412
- MS4A2: ExTRI2; PMID 17210719
- IL16 (interleukin 16): ExTRI2; PMID 16924235
- CD24: ExTRI2; PMID 23300877, 30726934, 36138855
- AGR2: ExTRI2; PMID 33059262, 17333165
- TCF7: ExTRI2; PMID 35792753
- USP13: ExTRI2; PMID 32228251
- XCL1 (X-C motif chemokine ligand 1): ExTRI2; PMID 35792753
- RAPSN: ExTRI2; PMID 20720118
- AEBP1 (AE binding protein 1): ExTRI2; PMID 37346046
- BUB3: ExTRI2; PMID 12242018
- MR1: NTNU Curated; PMID 15494508
- PCGF2: ExTRI2; PMID 15470680
- USP10 (ubiquitin specific peptidase 10): ExTRI2; PMID 37436447
- IGFBP1 (insulin like growth factor binding protein 1): ExTRI2; PMID 27315566
- TEK: ExTRI2; PMID 17053836, 22302838
- NFIL3: ExTRI2; PMID 25280001
- CYP27B1: ExTRI2; PMID 19275551
- SKA2 (spindle and kinetochore associated complex subunit 2): ExTRI2; PMID 30906829
- CD28: ExTRI2; PMID 35625673, 20520640, 12896977
- PCDHAC2: ExTRI2; PMID 31083674
- EPHB4: ExTRI2; PMID 34539874
- UBC: ExTRI2; PMID 8917096
- BUB1B: ExTRI2; PMID 23764397
- PDAP1: ExTRI2; PMID 12003967
- RIPK4: ExTRI2; PMID 19818768
- IFNL4: ExTRI2; PMID 26684959
- UBE2V1: ExTRI2; PMID 26887372
- DVL1: ExTRI2; PMID 30041403
- ATF1: ExTRI2; PMID 24763556
- FAIM (Fas apoptotic inhibitory molecule): ExTRI2; PMID 22719951
- C1QTNF3: ExTRI2; PMID 35196182
- VAV2: ExTRI2; PMID 27926862
- SLC1A5: ExTRI2; PMID 36176909
- HERC5: ExTRI2; PMID 15331633, 20590663
- KPNA3: ExTRI2; PMID 32320654
- CRTAC1: ExTRI2; PMID 31999475
- IGBP1: ExTRI2; PMID 24357726
- GSK3A: ExTRI2; PMID 23547054
- TXNRD1: ExTRI2; PMID 17514770
- RARB: ExTRI2; PMID 25628919
- MIR146B: ExTRI2; PMID 25598707
- DIABLO (diablo IAP-binding mitochondrial protein): ExTRI2; PMID 30016782
- SUCLA2: ExTRI2; PMID 28400269
- EP300: ExTRI2; PMID 19502793
- SLC6A4: ExTRI2; PMID 10673778, 9326263
- THRIL: ExTRI2; PMID 33979709
- CEACAM3: ExTRI2; PMID 17687334, 26566868
- PAX5 (paired box 5): ExTRI2; PMID 22544702
- MTA2: ExTRI2; PMID 32816854
- DBI: ExTRI2; PMID 20345851
- RAB27A: ExTRI2; PMID 27556511
- PSMA5: ExTRI2; PMID 25255445
- TET2: ExTRI2; PMID 35256775
- E2F6 (E2F transcription factor 6): ExTRI2; PMID 31508283
- IFNGR2: ExTRI2; PMID 16888033
- PTP4A3 (protein tyrosine phosphatase 4A3): ExTRI2; PMID 36336860
- DCLK1: NTNU Curated; PMID 18230685
- ACKR1: ExTRI2; PMID 37153544
- FN3KRP: ExTRI2; PMID 16037310
- TK1: ExTRI2; PMID 35578597
- MIR4454: ExTRI2; PMID 24418602
- ONECUT1: ExTRI2; PMID 37941991
- MAP3K3: ExTRI2; PMID 30628663, 22214923, 31182739
- HYAL1: ExTRI2; PMID 18718911
- TIPARP: ExTRI2; PMID 25828101
- LIFR: ExTRI2; PMID 20511707
- TSR2: ExTRI2; PMID 21790011
- RUNX1: ExTRI2; PMID 32664684, 19686049
- STOM: ExTRI2; PMID 8825639
- CSNK2A1: ExTRI2; PMID 29085386
- LHX2: ExTRI2; PMID 26952977
- GPR33: ExTRI2; PMID 20399748
- TRAPPC9: ExTRI2; PMID 15951441
- WNT16: ExTRI2; PMID 32034308
- BAD (BCL2 associated agonist of cell death): NTNU Curated; PMID 20596645
- GUCY1A1: ExTRI2; PMID 32374672
- TUSC3: ExTRI2; PMID 26871953
- ARL6IP5: ExTRI2; PMID 24628733
- TGFB3: ExTRI2; PMID 34117361
- RGN: ExTRI2; PMID 25394676
- MAF: ExTRI2; PMID 32768707
- COL6A1: ExTRI2; PMID 33609307
- PDCD11: ExTRI2; PMID 31056253
- RRAD: ExTRI2; PMID 30391675, 30419821
- MIR3200: ExTRI2; PMID 24418602
- ADAMDEC1: ExTRI2; PMID 30352365
- LIMK2: ExTRI2; PMID 31695759
- DACH1 (dachshund family transcription factor 1): ExTRI2; PMID 27110300
- GPC4: ExTRI2; PMID 37492748
- RAN: ExTRI2; PMID 37392675
- RHOH: ExTRI2; PMID 11861406
- CA2: ExTRI2; PMID 26506913
- SLC41A2: ExTRI2; PMID 29658079
- PSME2: ExTRI2; PMID 15944286
- BTF3P11: ExTRI2; PMID 19728335
- IGF2BP2: ExTRI2; PMID 17426251
- CD3G: ExTRI2; PMID 15879122
- POLK: ExTRI2; PMID 16218959
- PPP2R1A: ExTRI2; PMID 21889517, 23555712
- TRMT112: ExTRI2; PMID 33385400
- CCNG2: ExTRI2; PMID 25359525, 16497877
- FBN1: ExTRI2; PMID 25844669
- MAP2K3 (mitogen-activated protein kinase kinase 3): ExTRI2; PMID 20223820
- TRPV6: ExTRI2; PMID 34778726
- MIR136: ExTRI2; PMID 26329426
- TP53INP1: ExTRI2; PMID 17039268
- TBL1XR1: ExTRI2; PMID 29891112, 31876003
- ENPP2 (ectonucleotide pyrophosphatase/phosphodiesterase 2): ExTRI2, NTNU Curated; PMID 22880094
- PTPN13: ExTRI2; PMID 21176871, 16306044, 11696979, 20590663
- THBS2 (thrombospondin 2): ExTRI2; PMID 9249061
- NR1H2: ExTRI2; PMID 10675617
- STARD10: ExTRI2; PMID 35959888
- DCK: ExTRI2; PMID 30158986
- BST1: ExTRI2; PMID 9030974
- SERPINB4: ExTRI2; PMID 36791109
- TCL1A: ExTRI2; PMID 16835233, 20590663
- GRM5 (glutamate metabotropic receptor 5): ExTRI2; PMID 12783878
- HAX1: ExTRI2; PMID 19679660
- SLC15A4: ExTRI2; PMID 24091983
- FSTL3 (follistatin like 3): ExTRI2; PMID 17395406
- SPARC: ExTRI2; PMID 27216153
- S100A11: ExTRI2; PMID 37784415
- IDH3A: ExTRI2; PMID 28400269
- GSTM1 (glutathione S-transferase mu 1): ExTRI2; PMID 36303295
- PWAR1: ExTRI2; PMID 21169414
- IGF2: ExTRI2; PMID 25794352
- IGHD: ExTRI2; PMID 16799696, 22294636, 10931834
- SETD4: ExTRI2; PMID 31376731
- SLPI: ExTRI2; PMID 37784415
- KIF15 (kinesin family member 15): ExTRI2; PMID 33011740
- GZMA: ExTRI2; PMID 12700414
- MIR4287: ExTRI2; PMID 29806389
- CFI (complement factor I): ExTRI2; PMID 10630630
- HDAC3: ExTRI2; PMID 27371876
- KRT35: ExTRI2; PMID 18021261
- ERLIN1: ExTRI2; PMID 33385400
- ARID2: ExTRI2; PMID 33090288
- CDCA7: ExTRI2; PMID 34339079
- CYP17A1: ExTRI2; PMID 15024051
- SLC2A5: ExTRI2; PMID 18466468
- CAMK2D: ExTRI2; PMID 23616565
- KMT2A: ExTRI2; PMID 28733487
- MIR526B: ExTRI2; PMID 25733698
- NR4A3: ExTRI2; PMID 16339277
- GNB4: ExTRI2; PMID 37016382
- FABP3: ExTRI2; PMID 36358633
- IL13RA2 (interleukin 13 receptor subunit alpha 2): ExTRI2; PMID 29415988
- FADS2 (fatty acid desaturase 2): ExTRI2; PMID 36358633
- CRIM1: ExTRI2; PMID 32697067
- ANO1: ExTRI2; PMID 25770012
- PLK2: ExTRI2; PMID 36646704, 31902745
- JMJD8: ExTRI2; PMID 31152315
- MIR502: ExTRI2; PMID 24418602
- EPHA8: ExTRI2; PMID 19843184
- ACTR2: ExTRI2; PMID 33385400
- MCM8: ExTRI2; PMID 34131285
- CUL4B (cullin 4B): ExTRI2; PMID 29377600
- CD2: ExTRI2; PMID 11046028
- ERCC1 (ERCC excision repair 1, endonuclease non-catalytic subunit): ExTRI2; PMID 36799490
- BCAT1: ExTRI2; PMID 23764397
- BCR: ExTRI2; PMID 10811867
- IGKV2D-29: ExTRI2; PMID 17082635
- UBE2N: ExTRI2; PMID 25503582
- HDAC1: ExTRI2; PMID 32528830
- PHOX2B: ExTRI2; PMID 25882494
- RGS12: ExTRI2; PMID 32512384
- AUH: ExTRI2; PMID 25280001
- DPYSL3: ExTRI2; PMID 29601651
- C5: ExTRI2; PMID 20502630
- MIR449C: ExTRI2; PMID 24418602
- IL12RB1: ExTRI2; PMID 25919455
- CLDN18: ExTRI2; PMID 20554518
- DLK1: ExTRI2; PMID 25893293
- GNLY (granulysin): ExTRI2; PMID 12460196
- PDIK1L: ExTRI2; PMID 29085386
- MIR744: ExTRI2; PMID 25692136
- TSG101: ExTRI2; PMID 36124865
- VMP1: ExTRI2; PMID 35903524
- RHBDF2: ExTRI2; PMID 33335915
- NOXO1: ExTRI2; PMID 30700829
- LY75: ExTRI2; PMID 25280001
- CDK8: ExTRI2; PMID 31945608
- PIK3R2 (phosphoinositide-3-kinase regulatory subunit 2): ExTRI2; PMID 27182285
- APOL1 (apolipoprotein L1): ExTRI2; PMID 25100047
- MIPEP: ExTRI2; PMID 10783257
- TP53BP2: ExTRI2; PMID 22719951
- ZFAND2A: ExTRI2; PMID 19747488
- IFI16: ExTRI2; PMID 26185770
- CS (citrate synthase): ExTRI2; PMID 21984552
- TMED7: ExTRI2; PMID 24357726
- OAS3: ExTRI2; PMID 32892947
- CAB39: ExTRI2; PMID 28208713
- EFNA5: ExTRI2; PMID 26777211
- ZNF382: ExTRI2; PMID 27110300
- RALA: ExTRI2; PMID 19726185
- LINC-PINT: ExTRI2; PMID 34405442
- JAG2: ExTRI2; PMID 10662552, 23690290
- FERMT2: ExTRI2; PMID 32194307
- FBXO10: ExTRI2; PMID 21252908
- FDFT1: ExTRI2; PMID 36358633
- DAD1: ExTRI2; PMID 15342391, 10962577
- LOXL1: ExTRI2; PMID 30461130
- ERAP1: ExTRI2; PMID 20103633
- SLC25A37: ExTRI2; PMID 29658079
- GJB1: ExTRI2; PMID 1322820
- RAC3: ExTRI2; PMID 24918060
- SELL: ExTRI2; PMID 35625673, 16792588
- GJB6: ExTRI2; PMID 19047647
- MIR200B: ExTRI2; PMID 26433127, 36499626
- HMGCS1: ExTRI2; PMID 34626855
- MSH6: ExTRI2; PMID 11746986
- SECTM1: ExTRI2; PMID 21749909
- PELP1: ExTRI2; PMID 34774800
- LCN1: ExTRI2; PMID 9427546
- MIR219A1: ExTRI2; PMID 24418602
- ALDH1A3: ExTRI2; PMID 36980923
- PIEZO1: ExTRI2; PMID 37891953, 37983931
- SLC7A2: ExTRI2; PMID 29658079
- PGLYRP3: ExTRI2; PMID 21176858
- SETD1A: ExTRI2; PMID 37821650
- RAP2B: ExTRI2; PMID 20719111
- BAG1: ExTRI2; PMID 11861406
- CISD2: ExTRI2; PMID 33062068
- MIR4525: ExTRI2; PMID 37175530
- PABPC1 (poly(A) binding protein cytoplasmic 1): ExTRI2; PMID 29254296
- USP50 (ubiquitin specific peptidase 50): ExTRI2; PMID 34976224
- HSP90AB1: ExTRI2; PMID 29254296
- RPS6KB1: ExTRI2; PMID 21799944
- CAMK2G: ExTRI2; PMID 33369192
- EPS8: ExTRI2; PMID 31497346
- BLCAP: ExTRI2; PMID 29655784
- TRIM59: ExTRI2; PMID 30932261
- ASIC1: ExTRI2; PMID 32783140
- SATB1: ExTRI2; PMID 31001272
- ALDH3A1: ExTRI2; PMID 10591537
- MIR95: ExTRI2; PMID 29584810
- DSC3: ExTRI2; PMID 23652796
- NID1: ExTRI2; PMID 25844669
- S100G: NTNU Curated; PMID 17825480
- ING2 (inhibitor of growth family member 2): ExTRI2; PMID 19437536
- FGF7: ExTRI2; PMID 9869450
- MZB1: ExTRI2; PMID 35653494
- TLR6 (toll like receptor 6): ExTRI2; PMID 22207688, 20520640
- PADI1: ExTRI2; PMID 20596086
- DGKK: ExTRI2; PMID 36959535
- IL4I1: ExTRI2; PMID 30419821
- MIR574: ExTRI2; PMID 32217689
- RMDN3: ExTRI2; PMID 32518680
- MICB: ExTRI2; PMID 36754452
- EPHX2: ExTRI2; PMID 29295935, 12466973
- TAPBP: ExTRI2; PMID 18694960
- UBE2L3: ExTRI2; PMID 24091983
- ATRAID: ExTRI2; PMID 17387583
- CRTC2: ExTRI2; PMID 36445360
- H19: ExTRI2; PMID 33979709, 36463340, 33093650
- HDAC4: ExTRI2; PMID 31492495
- AMOTL1: ExTRI2; PMID 23793505
- FN3K: ExTRI2; PMID 16037310
- HMGA1: ExTRI2; PMID 25572145
- RRM2: NTNU Curated; PMID 11978967
- ACO2 (aconitase 2): ExTRI2; PMID 28400269
- LIPC: ExTRI2; PMID 35252551
- CBS: ExTRI2; PMID 36711154
- OPRL1: ExTRI2; PMID 30665329
- P2RY2: ExTRI2; PMID 19734210, 22742194
- VAV1: ExTRI2; PMID 27926862
- SETD6: ExTRI2; PMID 32228251
- AURKA: ExTRI2; PMID 23764397
- ANAPC1: ExTRI2; PMID 25255445
- GCG: ExTRI2; PMID 32771559
- TES: ExTRI2; PMID 31853279
- ZNF687: ExTRI2; PMID 36372390
- PSG6: NTNU Curated; PMID 11673260
- PPP1R15A (protein phosphatase 1 regulatory subunit 15A): ExTRI2; PMID 16497877
- NCAPG: ExTRI2; PMID 32892947
- MIR1286: ExTRI2; PMID 24418602
- PRDM9: ExTRI2; PMID 36005299
- BSND: ExTRI2; PMID 29659505
- KLK3 (kallikrein related peptidase 3): ExTRI2; PMID 22403723
- TMEM14A: ExTRI2; PMID 37839105
- FZD8: ExTRI2; PMID 28276104
- SKP1: ExTRI2; PMID 36592647
- CREM: ExTRI2; PMID 12706857
- CD19: ExTRI2; PMID 23499737
- PDYN: ExTRI2; PMID 7968369
- MCU: ExTRI2; PMID 37163369
- MIR518D: ExTRI2; PMID 33123597
- HMGB2: ExTRI2; PMID 30886640
- FAP: ExTRI2; PMID 34035230
- SPECC1: ExTRI2; PMID 34858407
- BCL10: ExTRI2; PMID 22579587
- ITGAX: NTNU Curated; PMID 7678251
- RENBP: ExTRI2; PMID 32413483
- VAV3: ExTRI2; PMID 27926862
- CNKSR1 (connector enhancer of kinase suppressor of Ras 1): ExTRI2; PMID 20383191
- ABCB7: ExTRI2; PMID 7715387
- DNM1L: ExTRI2; PMID 24610934
- FHL3: ExTRI2; PMID 25659096
- KIFBP: NTNU Curated; PMID 18727915
- S1PR3: ExTRI2; PMID 34661148
- NPAS2: ExTRI2; PMID 30210560
- MIR2467: ExTRI2; PMID 24418602
- S1PR5: ExTRI2; PMID 32606966
- PSMB10: ExTRI2; PMID 18694960
- PRKCB: ExTRI2; PMID 28115366
- CTDSP1: ExTRI2; PMID 10967134
- CCS: ExTRI2; PMID 32114412
- GKN2: ExTRI2; PMID 17595528
- TXNDC12: ExTRI2; PMID 17333165
- XIST: ExTRI2; PMID 32947021
- TXNDC5: ExTRI2; PMID 28603283
- GOT2 (glutamic-oxaloacetic transaminase 2): ExTRI2; PMID 29666362
- SIRT2: ExTRI2; PMID 16211212
- TLX2: ExTRI2; PMID 28813704
- ITPKC: ExTRI2; PMID 31083674
- LINC00092: ExTRI2; PMID 33126385
- SLC11A2: ExTRI2; PMID 22666436, 17262811
- NFE2L3 (NFE2 like bZIP transcription factor 3): ExTRI2; PMID 31693889
- GPRIN1: ExTRI2; PMID 34805531
- PC: ExTRI2; PMID 11425285
- PMVK (phosphomevalonate kinase): ExTRI2; PMID 28208713
- DAPK3: ExTRI2; PMID 18413714
- UCP3: ExTRI2; PMID 28214558
- CALM2: ExTRI2; PMID 24042015
- IFNL2: ExTRI2; PMID 36189352
- ATXN7: ExTRI2; PMID 38216551
- FIRRE: ExTRI2; PMID 28993514
- RAB23: ExTRI2; PMID 32096149
- BMAL2: ExTRI2; PMID 24056880
- EIF5A: NTNU Curated; PMID 24491565
- PLK4: ExTRI2; PMID 23974100
- CD58: ExTRI2; PMID 35625673
- MIR2909: ExTRI2; PMID 30807577
- HDAC11: ExTRI2; PMID 28584078
- DROSHA (drosha ribonuclease III): ExTRI2; PMID 20433755
- HMBOX1: ExTRI2; PMID 35222701
- GRIA2: ExTRI2; PMID 32488348
- TSSK4: ExTRI2; PMID 34645797
- CHIAP1: ExTRI2; PMID 12414938
- CTSG: ExTRI2; PMID 32813288
- SVEP1: ExTRI2; PMID 22265959
- VOPP1: ExTRI2; PMID 19890957, 23243056
- PSMB4: ExTRI2; PMID 26439929
- CCL26: ExTRI2; PMID 35537355

Regulator: RELB (RELB proto-oncogene, NF-kB subunit)
